MNXR146930: polyribonucleotide ligase (cyclizing, AMP-forming)

Reaction: diphosphate (MNXM11) + H(+) (MNXM1) + RNA(circular) (MNXM727867) + AMP (MNXM728294) = ATP (MNXM3) + RNA (MNXM90337)
Mass and charge balanced.
EC numbers: 6.5.1.3 (RNA ligase (ATP))

The same reaction in each source database:
- KEGG R00436 (polyribonucleotide ligase (cyclizing, AMP-forming)): ATP + RNA <=> AMP + Diphosphate + RNA(circular)
